ABLIM1 (actin binding LIM protein 1)
Signalling relations curated in SPIKE. Organism: Homo sapiens.

- Upstream: ATM regulates (effect not stated) ABLIM1 by phosphorylation [Matsuoka 2007, PMID 17525332]
- Upstream: MYC activates (+) ABLIM1 by transcription regulation. MYC putative target genes [Zeller 2006, PMID 17093053]
- Upstream: ATR regulates (effect not stated) ABLIM1 by phosphorylation. Stokes et al (Comb Lab) [Stokes 2007, PMID 18077418]
- Interacts with: KRT15 (IP) [PMID 16189514]; SREBF2 (Y2H) [PMID 20936779]; TRAF2 (IP) [PMID 16189514, 16713569]; TSC22D4 (IP) [PMID 16189514, 16713569]; HOOK2 (IP) [PMID 16189514]; CALCOCO2 (Y2H) [PMID 16189514, 17145710]; USHBP1 (IP) [PMID 16189514, 16713569]; LDOC1 (IP) [PMID 16189514]; GOLGA2 (IP) [PMID 16189514]; SFN [PMID 15778465]; BEGAIN (Y2H) [PMID 16189514]; VIM (IP) [PMID 16189514]